Insr
Mus musculus, iPTMnet

Note: the organism is that of the substrates

Substrates (phosphorylation sites) (2):
- Gab1 (growth factor receptor bound protein 2-associated protein 1): Y242 (SIGNOR); Y285 (SIGNOR); Y373 (SIGNOR); Y448 (SIGNOR); Y473 (SIGNOR); Y590 (SIGNOR); Y628 (SIGNOR); Y660 (SIGNOR); PMID 10978177
- Insr (insulin receptor): Y1179 (UniProt); Y1180 (UniProt); PMID 20655470
